Reaction: geranylgerany-diphosphate diphosphate-lyase (lydicene-forming)
KEGG reaction R13103

Equation
Geranylgeranyl diphosphate <=> Lydicene + Diphosphate

Compounds
  Diphosphate (C00013, H4P2O7)
  Geranylgeranyl diphosphate (C00353, C20H36O7P2)
  Lydicene (C22616)

Enzymes
  lydicene synthase (EC 4.2.3.210)

Cross-references
  RHEA: 75186
